# 1-(5-phosphoribosyl)-5-amino-4-carboxyimidazole:L-aspartate ligase (ADP-forming)
KEGG reaction R04591

Equation:
ATP + 1-(5-Phospho-D-ribosyl)-5-amino-4-imidazolecarboxylate + L-Aspartate <=> ADP + Orthophosphate + 1-(5'-Phosphoribosyl)-5-amino-4-(N-succinocarboxamide)-imidazole

Compounds:
ATP (C00002, C10H16N5O13P3)
ADP (C00008, C10H15N5O10P2)
Orthophosphate (C00009, H3PO4)
L-Aspartate (C00049, C4H7NO4)
1-(5-Phospho-D-ribosyl)-5-amino-4-imidazolecarboxylate (C04751, C9H14N3O9P)
1-(5'-Phosphoribosyl)-5-amino-4-(N-succinocarboxamide)-imidazole (C04823, C13H19N4O12P)

Substrate-product pairs:
ATP / ADP (RC00002)
L-Aspartate / 1-(5'-Phosphoribosyl)-5-amino-4-(N-succinocarboxamide)-imidazole (RC00064)
1-(5-Phospho-D-ribosyl)-5-amino-4-imidazolecarboxylate / 1-(5'-Phosphoribosyl)-5-amino-4-(N-succinocarboxamide)-imidazole (RC00162)

Pathways:
Purine metabolism (map00230)
Metabolic pathways (map01100)
Biosynthesis of secondary metabolites (map01110)

Modules:
De novo purine biosynthesis, PRPP + glutamine => IMP (M00048)

Enzymes:
phosphoribosylaminoimidazolesuccinocarboxamide synthase (EC 6.3.2.6)

Orthologs:
phosphoribosylaminoimidazole carboxylase / phosphoribosylaminoimidazole-succinocarboxamide synthase (PAICS, K01587): human PAICS
phosphoribosylaminoimidazole-succinocarboxamide synthase (purC, K01923): budding yeast ADE1; Arabidopsis PUR7; E. coli purC
fusion protein PurCD (purCD, K13713)

Cross-references:
RHEA: 22631
